Caption: TR present in the cytosol forms a complex with p85α subunit (regulatory subunit of PI3K) in a ligand independent manner. Ligand binding activates PI3K, generating phosphatidyl inositol-3,4,5-triphosphate (PtdIns(3,4,5)P3 from PtdIns(4,5)P2. PI3K activity is blocked by specific inhibitors such as wortmannin or LY294002.
Paper: Thyroid hormone mediated changes in gene expression can be initiated by cytosolic action of the thyroid hormone receptor β through the phosphatidylinositol 3-kinase pathway. Lars C. Moeller, et al. Nucl Recept Signal. 2006;4:e020. PMC1513074, F2
Pathway figure: Thyroid hormone mediated changes in gene expression can be initiated by cytosolic action of the thyroid hormone receptor B through the phosphatidylinositol 3-kinase pathway
